# 1-alkyl-sn-glycerol,tetrahydrobiopteridine:oxygen oxidoreductase
KEGG reaction R12593

[Equation]
1-Alkyl-sn-glycerol + Tetrahydropteridine + Oxygen <=> 1-Hydroxyalkyl-sn-glycerol + 4a-Hydroxy-5,6,7,8-tetrahydropteridine

[Compounds]
  Oxygen (C00007, O2)
  1-Alkyl-sn-glycerol (C02773, C3H7O3R)
  1-Hydroxyalkyl-sn-glycerol (C03658, C4H9O4R)
  Tetrahydropteridine (C05650, C6H8N4)
  4a-Hydroxy-5,6,7,8-tetrahydropteridine (C22239, C6H10N4O)

[Enzymes]
  1.14.99.18 Deleted entry (EC 1.14.16.5)

[Comment]
  subsequently R08372
